3-oxooctanedioyl-CoA (cpd40699) in ModelSEED biochemistry

formula C29H41N7O20P3S, charge -5; SMILES CC(C)(COP(=O)([O-])OP(=O)([O-])OC[C@H]1O[C@@H](n2cnc3c(N)ncnc32)[C@H](O)[C@@H]1OP(=O)([O-])[O-])[C@@H](O)C(=O)NCCC(=O)NCCSC(=O)CC(=O)CCCCC(=O)[O-]; InChIKey YBYNWPGFFKQFTA-NOQDIWQESA-I

Synonyms: 3'-phosphonatoadenosine 5'-{3-[(3R)-4-({3-[(2-{[7-carboxylato-3-oxoheptanoyl]sulfanyl}ethyl)amino]-3-oxopropyl}amino)-3-hydroxy-2,2-dimethyl-4-oxobutyl] diphosphate}; 3-ketooctanedioyl-CoA(5-); 3-ketooctanedioyl-coenzyme A(5-); 3-oxooctanedioyl-coenzyme A(5-)

ChEBI 76335

Formed in:
- NAD + (3S)-hydroxyoctanedioyl-CoA <=> NADH + H+ + 3-oxooctanedioyl-CoA (rxn49512)
Consumed in:
- CoA + 3-oxooctanedioyl-CoA <=> Acetyl-CoA + Adipyl-CoA (rxn50935)